# limonene-1,2-epoxide hydrolase
KEGG ortholog K10533
EC: 3.3.2.8

## Reactions catalysed
  Limonene-1,2-epoxide + H2O <=> Limonene-1,2-diol (R05784)
  (4S)-Limonene-1,2-epoxide + H2O <=> (1R,2R,4S)-Limonene-1,2-diol (R09387)

## Pathways
  Limonene and pinene degradation (map00903)
  Microbial metabolism in diverse environments (map01120)

## Functional classification
  Enzymes > 3. Hydrolases > 3.3  Acting on ether bonds > 3.3.2  Ether hydrolases > 3.3.2.8  limonene-1,2-epoxide hydrolase

## Genes in model organisms
  Mycobacterium tuberculosis H37Rv: ephG

## Cross-references
  GO: 0018744

## References
  Barbirato F et al. The Rhodococcus erythropolis DCL14 limonene-1,2-epoxide hydrolase gene encodes an enzyme belonging to a novel class of epoxide hydrolases. FEBS Lett 438:293-6 (1998) PMID:9827564
